Integrative Analysis of the Developing Postnatal Mouse Heart Transcriptome
Integrative Analysis of the Developing Postnatal Mouse Heart Transcriptome. Jingyi Gan, et al. PLoS One. 2015;10(7):e0133288. PMC4511561, Fig 5

Cell cycle associated genes are significantly enriched in the list of differentially expressed genes (p = 8.6 x 10−9). Fold change is only shown for genes within the list and illustrates near universal down-regulation in the pathway for cardiomyocytes in the 13-day-old heart, as compared with the 2-day-old heart. Arrows indicate positive regulation, while other lines indicate negative regulation.

Text mining of the figure suggests these Homo sapiens genes: SMC3, SMAD2, SMAD3, SMAD4, BUB1, BUB3, CDK2, CDK6, CDK4, CDK7, MYT1, E2F1, E2F4, DBF4, ORC1, ORC2, ORC3
